Regulog: CPS_0449 - Alteromonadales
Species: Alteromonadales
Database: RegPrecise 3
Biological process: Multidrug resistance; Multidrug efflux
Regulator family: GntR/Others
Regulator type: Transcription factor
Genomes: Pseudoalteromonas tunicata D2 (3 genes); Colwellia psychrerythraea 34H (3 genes)
Most common sites: TGGTGTGCTGGTGATGTATAACACAT, CGGTGTGCTAGTGATGTATAACACTA

Regulated gene orthologs, most conserved first:
- CPS_0449 (Transcriptional regulator, GntR family): 2 of 2 genomes (PTD2_20187, CPS_0449)
- XAC1547 (ABC transporter ATP-binding protein): 2 of 2 genomes (PTD2_20182, CPS_0450)
- XAC1546 (ABC transporter, permease protein): 2 of 2 genomes (PTD2_20177, CPS_0451)
